A KEGG ortholog group

## Functional classification
KEGG Orthology (KO) > Brite Hierarchies > Protein families: signaling and cellular processes > Antimicrobial resistance genes
Enzymes > 2. Transferases > 2.3  Acyltransferases > 2.3.1  Transferring groups other than aminoacyl groups > 2.3.1.28  chloramphenicol O-acetyltransferase
Antimicrobial resistance genes > Gene variants > Phenicol resistance genes > Acetyltransferases
Antimicrobial resistance: KEGG signatures [br01600.html] > Signature KOs for antimicrobial resistance

This ortholog is chloramphenicol O-acetyltransferase type A.
KEGG ortholog K19271
Symbol: catA
EC: 2.3.1.28

## Cross-references
COG: COG4845
GO: 0008811

## References
Schwarz S et al. Molecular basis of bacterial resistance to chloramphenicol and florfenicol. FEMS Microbiol Rev 28:519-42 (2004) doi:10.1016/j.femsre.2004.04.001
